Phosphatidylethanolamine biosynthesis in Rhizobium johnstonii (strain DSM 114642 / LMG 32736 / 3841) (Rhizobium leguminosarum bv. viciae)

Class: Phospholipid metabolism

Sub-pathway: phosphatidylethanolamine from CDP-diacylglycerol
Step 2 of 2: Phosphatidylserine decarboxylase proenzyme, gene psd (RL1533), UniProt Q1MJ32, EC 4.1.1.65
  a 1,2-diacyl-sn-glycero-3-phospho-L-serine + H(+) = a 1,2-diacyl-sn-glycero-3-phosphoethanolamine + CO2 [RHEA:20828]
  Cofactors: pyruvate
  Location: Cell membrane; Peripheral membrane protein
  Function: Catalyzes the formation of phosphatidylethanolamine (PtdEtn) from phosphatidylserine (PtdSer).
  Evidence for the pathway: by sequence model
